Iron acquisition and oxidative stress response in aspergillus fumigatus. (SBML model, repository sybila/biodivine-boolean-models)

Publication: PMID 25908096

Aspergillus fumigatus is a ubiquitous airborne fungal pathogen that presents a life-threatening health risk to individuals with weakened immune systems. A. fumigatus pathogenicity depends on its ability to acquire iron from the host and to resist host-generated oxidative stress. Gaining a deeper understanding of the molecular mechanisms governing A. fumigatus iron acquisition and oxidative stress response may ultimately help to improve the diagnosis and treatment of invasive aspergillus infections. This study follows a systems biology approach to investigate how adaptive behaviors emerge from molecular interactions underlying A. fumigatus iron regulation and oxidative stress response. We construct a Boolean network model from known interactions and simulate how changes in environmental iron and superoxide levels affect network dynamics. We propose rules for linking long term model behavior to qualitative estimates of cell growth and cell death. These rules are used to predict phenotypes of gene deletion strains. The model is validated on the basis of its ability to reproduce literature data not used in model generation. The model reproduces gene expression patterns in experimental time course data when A. fumigatus is switched from a low iron to a high iron environment. In addition, the model is able to accurately represent the phenotypes of many knockout strains under varying iron and superoxide conditions. Model simulations support the hypothesis that intracellular iron regulates A. fumigatus transcription factors, SreA and HapX, by a post-translational, rather than transcriptional, mechanism. Finally, the model predicts that blocking siderophore-mediated iron uptake reduces resistance to oxidative stress. This indicates that combined targeting of siderophore-mediated iron uptake and the oxidative stress response network may act synergistically to increase fungal cell killing.

Compartments: extracellular; cytosol

Species
-  Iron: symbol S_17; in extracellular; fixed. Free Iron When Iron is OFF (value of 0), there is a low level of free iron. When Iron is ON (value of 1), there is a high level of free iron.
- Superoxide: symbol S_19; in extracellular; fixed. superoxide anion, (O -2) When superoxide is OFF (value of 0), there is a low level of superoxide. When Iron is ON (value of 1), there is a high level of superoxide.
- hapX: symbol S_1; in cytosol; initial 0; levels 0-1. Protein Name: BZIP transcription factor HapX Gene ID: 3505667 Gene: AFUA_5G03920 UniProtID: Q4WER3 This node denotes the HapX gene. When hapX is OFF (value of 0), hapX is lowly expressed. When hapX is ON (value of 1), hapX is highly expressed.
- Cat1/2: symbol S_2; in cytosol; initial 0; levels 0-1. hyphal catalases Protein Name: Catalase B/Catalase-peroxidase Gene: catB/katG UniProtID: Q92405/Q7Z7W6 Gene ID: 3506033/3504583 When Cat1/2 is OFF (value of 0), Cat1/2 has low activity. When Cat1/2 is ON (value of 1), Cat1/2 has high activity.
- sreA: symbol S_3; in cytosol; initial 0; levels 0-1. Protein Name: Siderophore transcription factor SreA Gene: AFUA_5G11260 UniProtID: Q4WV91 This node denotes the sreA gene. Gene ID: 3510986 When sreA is OFF (value of 0), sreA is lowly expressed. When sreA is ON (value of 1),sreA is highly expressed.
- HapX: symbol S_4; in cytosol; initial 0; levels 0-1. Protein Name: BZIP transcription factor HapX UniProt ID: Q4WER3 Gene: AFUA_5G03920 Gene ID: 3505667 This node denotes the HapX protein When HapX is OFF (value of 0), HapX has low activity. When HapX is ON (value of 1), HapX has high activity.
- TAFC: symbol S_5; in cytosol; initial 0; levels 0-1. triacetylfusarinine C Extracellular siderophore When TAFC is OFF (value of 0), TAFC is experiencing low synthesis. When TAFC is ON (value of 1), TAFC is experiencing high synthesis.
- LIP: symbol S_6; in cytosol; initial 0; levels 0-1. Labile iron pool When LIP is OFF (value of 0), there is low iron in the system. When LIP is ON (value of 1), there is high iron in the system.
- RIA: symbol S_7; in cytosol; initial 0; levels 0-1. Reductive Iron Assimilation When RIA is OFF (value of 0), RIA has low activity. When RIA is ON (value of 1), RIA has high activity.
- Yap1: symbol S_8; in cytosol; initial 0; levels 0-1. Protein: BZIP transcription factor AP-1/Yap1, putative Gene: AFUA_6G09930 UniProt ID: Q4WMH0 Gene ID: 3508187 When Yap1 is OFF (value of 0), Yap1 has low activity. When Yap1 is ON (value of 1), Yap1 has high activity.
- CccA: symbol S_9; in cytosol; initial 0; levels 0-1. iron importer to vacuole Gene Name: AFUA_4G12530 UniProtID: Q4WQE4 Gene ID: 3509293, When CccA is OFF (value of 0), CccA has low activity. When CccA is ON (value of 1), CccA has high activity.
- FCminusFe: symbol S_10; in cytosol; initial 0; levels 0-1. Intracellular siderophore (ferricrocin) without bound iron When FCminusFe is OFF (value of 0), FCminusFe is experiencing low synthesis. When FCminusFe is ON (value of 1), FCminusFe is experiencing high synthesis.
- SOD2/3: symbol S_11; in cytosol; initial 0; levels 0-1. Protein Name: superoxide dismutase/Superoxide dismutase [Mn], mitochondrial Gene ID: 3509547/3509846 UniProt ID: Q4WQ50/Q92450 Gene: AFUA_4G11580/AFUA_1G14550 When SOD2/3 is OFF (value of 0), SOD2/3 has low activity. When SOD2/3 is ON (value of 1), SOD2/3 has high activity.
- SidA: symbol S_12; in cytosol; initial 0; levels 0-1. Protein Name: L-ornithine N(5)-monooxygenase Gene: SidA UniProtID: Q4WER3 Gene ID: 3505667 When SidA is OFF (value of 0), SidA has low activity. When SidA is ON (value of 1), SidA has high activity.
- SreA: symbol S_13; in cytosol; initial 0; levels 0-1. Protein Name: Siderophore transcription factor SreA This node denotes the SreA protein. Gene: AFUA_5G11260 UniProtID: Q4WV91 Gene ID: 3510986 When SreA is OFF (value of 0), SreA has low activity. When SreA is ON (value of 1),SreA has high activity.
- ICP: symbol S_14; in cytosol; initial 0; levels 0-1. Iron consuming pathways When ICP is OFF (value of 0), ICP has low activity. When ICP is ON (value of 1), ICP has high activity.
- VAC: symbol S_15; in cytosol; initial 0; levels 0-1. Vacuole When VAC is OFF (value of 0), there is low iron in the system. When VAC is ON (value of 1), there is high iron in the system.
- ROS: symbol S_16; in cytosol; initial 0; levels 0-1. Reactive oxygen species When ROS is OFF (value of 0), ROS is low. When ROS is ON (value of 1), ROS is high.
- ThP: symbol S_18; in cytosol; initial 0; levels 0-1. thioredoxin pathway When ThP is OFF (value of 0), ThP has low activity. When ThP is ON (value of 1), ThP has high activity.
- MirB: symbol S_20; in cytosol; initial 0; levels 0-1. Protein Name: MFS siderochrome iron transporter MirB Gene: AFUA_3G03640 UniProt ID: Q4WF31 Gene ID: 3505886 TAFC-specific importer When MirB is OFF (value of 0), MirB has low activity. When MirB is ON (value of 1), MirB has high activity.
- FCplusFe: symbol S_21; in cytosol; initial 0; levels 0-1. Intracellular siderophore (ferricrocin) with bound iron When FCplusFe is OFF (value of 0), there is low iron in the system. When FCplusFe is ON (value of 1), there is high iron in the system.
- EstB: symbol S_22; in cytosol; initial 0; levels 0-1. Gene: Afu3g03660 Protein Name: Siderophore esterase IroE-like, putative UniProtID: Q4WF29 Gene ID: 3505888 This node represents a TAFC-specific esterase When EstB is OFF (value of 0), EstB has low activity. When EstB is ON (value of 1), EstB has high activity.

Logical rules
- hapX: level 1 if not (S_13 = 1); otherwise 0
   inputs: SreA (inhibits)
   SreA inhibits hapX.
- Cat1/2: level 1 if S_8 = 1 and not (S_4 = 1); otherwise 0
   inputs: HapX (inhibits), Yap1 (activates)
   Yap1 activates Cat1/2. HapX inhibits Cat1/2 and is dominant to Yap1.
- sreA: level 1 if not (S_4 = 1); otherwise 0
   inputs: HapX (inhibits)
   HapX inhibits sreA.
- HapX: level 1 if S_1 = 1 and not (S_6 = 1); otherwise 0
   inputs: LIP (inhibits), hapX (activates)
   hapX activates HapX. LIP inhibits HapX and is dominant to HapX.
- TAFC: level 1 if S_12 = 1; otherwise 0
   inputs: SidA (activates)
   SidA activates TAFC.
- LIP: level 1 if S_7 = 1 and S_17 = 1 or S_5 = 1 and S_20 = 1 and S_22 = 1; otherwise 0
   inputs: MirB (activates), TAFC (activates), EstB (activates),  Iron (activates), RIA (activates)
   RIA with Iron activates LIP. TAFC with EstB and MirB activate LIP.
- RIA: level 1 if not (S_13 = 1); otherwise 0
   inputs: SreA (inhibits)
   SreA inhibits RIA.
- Yap1: level 1 if S_16 = 1; otherwise 0
   inputs: ROS (activates)
   ROS activates Yap1.
- CccA: level 1 if not (S_4 = 1); otherwise 0
   inputs: HapX (inhibits)
   HapX inhibits CccA.
- FCminusFe: level 1 if S_12 = 1; otherwise 0
   inputs: SidA (activates)
   SidA activates FCminusFe.
- SOD2/3: level 1 if S_8 = 1; otherwise 0
   inputs: Yap1 (activates)
   Yap1 activates SOD2/3.
- SidA: level 1 if S_4 = 1 and not (S_13 = 1); otherwise 0
   inputs: SreA (inhibits), HapX (activates)
   HapX activates SidA. SreA inhibits SidA and is dominant to HapX.
- SreA: level 1 if S_6 = 1 and S_3 = 1; otherwise 0
   inputs: LIP (activates), sreA (activates)
   LIP with sreA activates SreA.
- ICP: level 1 if S_15 = 1 and not (S_4 = 1) or S_21 = 1 and not (S_4 = 1); otherwise 0
   inputs: FCplusFe (activates), VAC (activates), HapX (inhibits)
   FCplusFe activates ICP. VAC activates ICP. HapX inhibits ICP and is dominant to FCplusFe and VAC.
- VAC: level 1 if S_9 = 1 and S_6 = 1; otherwise 0
   inputs: LIP (activates), CccA (activates)
   CccA with LIP activates VAC.
- ROS: level 1 if S_19 = 1 and not (S_11 = 1 and S_18 = 1 and S_2 = 1) or S_16 = 1 and not (S_11 = 1 and (S_18 = 1 or S_2 = 1)) or S_6 = 1; otherwise 0
   inputs: LIP (activates), ThP (activates), ROS (activates), SOD2/3 (inhibits), Superoxide (activates), Cat1/2 (activates)
   LIP activates ROS. ROS activates ROS. Superoxide activates ROS. SOD2/3 with Cat1/2 and ThP inhibit ROS and are dominant to LIP, ROS, and Superoxide.
- ThP: level 1 if S_8 = 1; otherwise 0
   inputs: Yap1 (activates)
   Yap1 activates ThP.
- MirB: level 1 if S_4 = 1 and not (S_13 = 1); otherwise 0
   inputs: SreA (inhibits), HapX (activates)
   HapX activates MirB. SreA inhibit MirB and is dominant to HapX.
- FCplusFe: level 1 if S_10 = 1 and S_6 = 1; otherwise 0
   inputs: LIP (activates), FCminusFe (activates)
   FCminusFe with LIP activates FCplusFe.
- EstB: level 1 if not (S_13 = 1); otherwise 0
   inputs: SreA (inhibits)
   EstB inhibits SreA.